Pcdha1
Organism: Mus musculus

Receptors in cell-cell communication lists:
1. Pcdha1: listed by CellChatDB v2; PCDH signalling; cell-cell contact; PMID 35253643, 32694982